Type: protein
Organism: Homo sapiens

Targets:
1. [this protein] destabilizes CTNNB1 by binding. PMID 26893351
2. [this protein] down-regulates the activity of CTNNB1 by binding. PMID 26893351
3. [this protein] increases the expression of CEBPA by transcriptional regulation. PMID 26893351
4. [this protein] increases the expression of COL2A1 by transcriptional regulation (indirect). PMID 10980415
5. [this protein] increases the expression of MEST by transcriptional regulation (indirect). PMID 26893351
6. [this protein] increases the expression of PPARG by transcriptional regulation (indirect). PMID 26893351
7. [this protein] represses the expression of HBG1 by transcriptional regulation (indirect). PMID 20395365
8. [this protein] represses the expression of HBG2 by transcriptional regulation (indirect). PMID 20395365

Regulator: SOX6
Identifier: P35712
Protein name: Transcription factor SOX-6